16-Oxopalmitate <=> Hexadecanedioate
KEGG reaction R09457

## Equation
16-Oxopalmitate <=> Hexadecanedioate

## Compounds
  16-Oxopalmitate (C19614, C16H30O3)
  Hexadecanedioate (C19615, C16H30O4)

## Substrate-product pairs
  16-Oxopalmitate / Hexadecanedioate (RC00080)

## Pathways
  Cutin, suberine and wax biosynthesis (map00073)
  Metabolic pathways (map01100)

## Enzymes
  (EC 1.2.-.-)

## Comment
  omega-oxo-fatty acid dehydrogenase
